SynGO synapse annotation of Aph1a
Organism: Rattus norvegicus
Type: Gene Ontology causal activity model
Rationale: Aph-1 is a subunit of gamma secretase a heteroligomeric enzyme made up of at leat 4 membrane subunits: The catalytic subunit Presenilin 1 (or Presenilin 2) associated with nicastrin, Pen-2 and Aph-1. The paper uses density centrifugation (Fig 1) and subcellular fractionation (Fig 2 and Fig 4) to show the subunits distribute with each other evidencing a functional gamma secretase. This synaptic localised gamma secretase distribute to pre, post and synaptic vesicle membranes as evidenced by well characterized synaptic markers. This is consistent with localization but not selective enrichment in the synaptic sub-compartment. 27/10/2017 Pim - The data on Golgi and Rab5-positive endosome localization is not included since no synaptic context is shown for these compartments in this figure. - Although the biochemical fractionation does not go beyond 'synaptic membrane', the authors claim in Fig.6 that "The neurons showed extensive co-localization of γ-secretase and the pre-synaptic marker synapsin (Figure 6D), whereas the co-localization with the post-synaptic marker PSD-95 was rare (Figure 6E)." Together with the expert-disputed localization to SVs we chose the more specific term 'presynaptic plasma membrane'. - Based on the known transmembrane topology of the protein, the "integral component of ... membrane" term was chosen.. Experimental description: Materials and methods: Male Sprague Dawley rats were sacrificed....
Gene products: Aph1a

Annotated activities:
1. activity of Aph1a [PMID 20126630]
   occurs in: presynaptic membrane (part of brain) [PMID 20126630]